USP18 (ubiquitin specific peptidase 18)
Signalling relations curated in SPIKE. Organism: Homo sapiens.

Interacts with: IFNAR2 (IP) [PMID 16710296]; IKBKG (Y2H) [PMID 14743216, 17145710]; ISG15 (IP) [PMID 16189514]